L-proline biosynthesis in Cupriavidus necator (strain ATCC 17699 / DSM 428 / KCTC 22496 / NCIMB 10442 / H16 / Stanier 337) (Ralstonia eutropha)

Class: Amino-acid biosynthesis

Sub-pathway: L-glutamate 5-semialdehyde from L-glutamate
Step 1 of 2: Glutamate 5-kinase, gene proB (H16_A3249), UniProt Q0K6P7, EC 2.7.2.11
  L-glutamate + ATP = L-glutamyl 5-phosphate + ADP [RHEA:14877]
  Location: Cytoplasm
  Evidence for the pathway: by sequence model
Step 2 of 2: Gamma-glutamyl phosphate reductase, gene proA (H16_A3136), UniProt Q0K710, EC 1.2.1.41
  L-glutamate 5-semialdehyde + phosphate + NADP(+) = L-glutamyl 5-phosphate + NADPH + H(+) [RHEA:19541]
  Location: Cytoplasm
  Evidence for the pathway: by sequence model
